1,8-diazafluoren-one
Homo sapiens, Comparative Toxicogenomics Database, MeSH C406982

1,8-diazafluoren-one results in decreased activity of protein:
- HMOX1 (PMID 18042465)

Interactions in context:
- [1,8-diazafluoren-one results in decreased activity of HMOX1 protein] inhibits the reaction [cobaltiprotoporphyrin results in increased expression of TP53 protein] (PMID 18042465)
